Defective visual phototransduction due to OPN1MW loss of function

Organism: Homo sapiens
Source: Reactome R-HSA-9918436

Normal human colour vision is trichromatic, based on 3 types of cones that are maximally sensitive to light at approximately 420 nm (blue cones), 530 nm (green cones), and 560 nm (red cones). Neural circuits compare light absorbed by these 3 cone types to perceive those primary colours and combinations of them. Colour vision deficiencies result from genetic mutations that affect the expression of the full complement of cone photoreceptors and are classified by severity of deficiency (see reviews Deeb 2005, Simunovic 2010).
Deutan colourblindness (DCB, deuteranopia, partial colorblindness, green colourblindness; MIM:303800) is caused by mutations in the OPN1MW gene which encodes green cones. In European populations, red-green colourblindness is prevelant in 8% of males and 0.5% of females. This frequency is lower in non-European populations (Deeb 2005).
Defects in OPN1MW also cause X-linked cone dystrophy type 5 (COD5; MIM:303700), a retinal dystrophy characterized by progressive degeneration of cone photoreceptors but with preserved rod function.
Evidence (PubMed): 15811001, 19927164, 20579627

Parent pathway: Retinoid cycle disease events

Steps:

Step 1. Defective OPN1MW does not bind 11cRAL
Failed reaction: it does not take place, and no products form. Normal inputs: 11cRAL [cytosol] + OPN1MW LOF variants [photoreceptor disc membrane]
Normal human colour vision is trichromatic, based on 3 types of cones that are maximally sensitive to light at approximately 420 nm (blue cones), 530 nm (green cones), and 560 nm (red cones). Neural circuits compare light absorbed by these 3 cone types to perceive those primary colours and combinations of them. Colour vision deficiencies result from genetic mutations that affect the expression of the full complement of cone photoreceptors and are classified by severity of deficiency.
Anomolous trichromacy is the mildest form. Although affected individuals express all three cones, the way the cones process the primary colours is aberrant so discriminating various colours is difficult. Anomolous trichromacy is subdivided into protanomaly (affects red cones), deuteranomaly (affects green cones) and tritanomaly (affects blue cones). Dichromacy is the next severest colour vision deficiency. Dichromats have reduced colour vision based on the use of only 2 types of cone photoreceptors. Dichromacy is subdivided into protanopia (no functional red cones), deuteranopia (no functional green cones) and tritanopia (no functional blue cones). Monochromacy is the severest form of colour vision deficiency in which colour discrimination is absent due to dysfunctional or non-functional cones. All vision is therefore mediated by rods which otherwise usually function only in night conditions (see reviews Deeb 2005, Simunovic 2010).
Deutan colourblindness (DCB, deuteranopia, partial colorblindness, green colourblindness; MIM:303800) is caused by mutations in the OPN1MW gene which encodes green cones. In European populations, red-green colourblindness is prevelant in 8% of males and 0.5% of females. This frequency is lower in non-European populations (Deeb 2005). The mutations C203R (Winderickx et al. 1992, Jagla et al. 2002), N94K and R330Q (Ueyama et al. 2002) can lead to DCB.
Blue cone monochromatism (BCM) is a rare X-linked congenital cone dysfunction characterized by the absence of functional long wavelength-sensitive (red) and medium wavelength-sensitive (green) cones in the retina. Colour discrimination is severely impaired from birth, and vision is derived from the preserved short wavelength-sensitive (blue) cones and rod photoreceptors. BCM typically presents with reduced visual acuity, pendular nystagmus, photophobia and patients often have myopia. BCM affects approximately 1 in 100,000 individuals (see review Gardner et al. 2009). The mutation C203R causes non-functional green and red cones (Nathans et al. 1989, Nathans et al. 1993, Reyniers et al. 1995).
Defects in OPN1MW cause X-linked cone dystrophy type 5 (COD5; MIM:303700), a retinal dystrophy characterized by progressive degeneration of cone photoreceptors but with preserved rod function. The W177R missense mutation in both the LW-sensitive (red) and MW-sensitive (green) cone opsin genes results in protein misfolding and retention in the endoplasmic reticulum which can lead to COD5 (Gardner et al. 2010).
Where:
  11cRAL = 11-cis-retinal
  OPN1MW LOF variants = any of OPN1MW C203R, OPN1MW W177R
Evidence (PubMed): 11772996, 2788922, 8666378, 15811001, 1302020, 19927164, 12051694, 20579627, 8213841

Genes (1): OPN1MW